Pathway figure: Molecular pathways regulated by KMF in different immune cells
Paper: Kaempferol as a multifaceted immunomodulator: implications for inflammation, autoimmunity, and cancer. Han Dong, et al. Front Immunol. 2025;16(NA). PMC12408509, F2
Text mining of the figure suggests these Homo sapiens genes: FOXP3, NLRP3, SYK, LYN

Caption: The molecular pathways regulated by KMF in different immune cells. (A) The major molecular pathways modulated by KMF in T cells are as follows: KMF inhibits T cell activation and cytokine production by binding to calcineurin (CN) and multidrug resistance-associated protein 1 (MRP-1), or by inactivating mitogen-activated protein kinases (MAPK). It also regulates T cell subset differentiation by suppressing retinoic acid-related orphan receptor γt (RORγt) while upregulating forkhead box p3 (Foxp3) expression. (B) The major molecular pathways modulated by KMF in neutrophils are as follows: KMF suppresses the formation of neutrophil extracellular traps (NET) by inhibiting the reactive oxygen species (ROS)/peptidylarginine deiminase 4 (PAD4) signaling axis. It also represses cytokine production through the inhibition of nuclear factor-κB (NF-κB) and NOD-like receptor family pyrin domain-containing 3 (NLRP3) pathways. (C) The major molecular pathways modulated by KMF in mast cells (MCs) are as follows: KMF inhibits MC activation by downregulating immunoglobulin E receptor (FcϵRI) expression while upregulating the expression of Src homology 2 domain-containing inositol 5-phosphatase 1 (SHIP1). Furthermore, the inactivation of PKCθ is also involved in this regulatory process. KMF suppresses the release of inflammatory mediators from MCs by inhibiting multiple signaling pathways, including spleen tyrosine kinase (Syk), phospholipase Cγ (PLCγ), PKC, MAPK, extracellular signal-regulated kinase (ERK), cytosolic phospholipase A2 (cPLA2), and cyclooxygenase-2 (COX-2). Additionally, KMF can exert its function by binding to Parkinson disease protein 7 (DJ-1). Moreover, KMF alleviates neuroinflammation through the suppression of the nuclear factor of activated T cells (NFAT) pathway. (D) The major molecular pathways modulated by KMF in macrophages are as follows: KMF inhibits M1 subset polarization and the release of inflammatory mediators through the suppression of multiple signaling pathways, including MAPK/NF-κB, NLRP3, protein kinase B (PKB), and STAT pathways
